Organism: Mus musculus
Source: CORUM 5.0

Subunits:
Cap1
Ldlr
Pcsk9

Complex: Cap1-Ldlr-Pcsk9 complex